# SLAM
Organism: Homo sapiens
Source: ICELLNET v2

Ligand -> receptor pairs (+ joins subunits):
1. CD48 -> CD2 (PMID 7691954)
2. CD48 -> CD244 (PMID 26794910)
3. CD84 -> CD84 (PMID 21219180)
4. SLAMF1 -> SLAMF1 (PMID 15539155)
5. SLAMF6 -> SLAMF6 (PMID 15879084)

Ligand-side genes: CD48 (CD48 antigen); CD84 (SLAM family member 5); SLAMF1 (Signaling lymphocytic activation molecule); SLAMF6 (SLAM family member 6)
Receptor genes: CD2 (T-cell surface antigen CD2); CD244 (Natural killer cell receptor 2B4); CD84 (SLAM family member 5); SLAMF1 (Signaling lymphocytic activation molecule); SLAMF6 (SLAM family member 6)